Automatic matches of the figure's words to Homo sapiens gene names (unchecked): CAMKK2, STK11, MFAP1, PRKAG1, PRKAG3, NR2C2, PRKAB1, PRKAA2, PRKAG2, PRKAB2, PRKAA1

Caption: Allosteric activation of AMPK occurs through an increase in the intracellular AMP/ATP ratio that allows upstream kinases such as LKB1 (liver kinase B1), TAK1 (TGF-β-activated kinase 1) or CAMKKβ (Calmodulin kinase kinase β) to phosphorylate Thr172 in AMPK α-catalytic subunit. Some drugs are also able to directly or indirectly activate AMPK. Once activated, AMPK inhibits ATP-consuming process and stimulates ATP synthesis pathways. In the normal thyroid, iodide uptake decreases and glucose uptake increases by AMPK activation.
Paper: Perspectives of the AMP-activated kinase (AMPK) signalling pathway in thyroid cancer. Bruno Moulin Andrade, et al. Biosci Rep. 2014;34(2):e00105. PMC3986867, Figure 1
Pathway figure: Perspectives of the AMP-activated kinase (AMPK) signalling pathway in thyroid cancer
